Caption: HIF-1α regulation by altering HIF-1α synthesis, stability, or transactivation. The HIF-1α synthesis is mediated by the PI3K-AKT pathway and the RAS/RAF/MEK/ERK kinase cascade upon activation by growth factors. Afterwards, HIF-1α is either degraded via pVHL or p53/Mdm2 related ubiquitination, or it translocates to the nucleus. There, it forms a heterodimer with HIF-1β and is coactivated by p300 leading to transcriptional activation of target genes. This can be enhanced by ERK expression or inhibited by FIH-1. Created with BioRender.com, accessed on VN24CTMQMS, 9 July 2022.
Paper: Crosstalk between Hypoxia and Extracellular Matrix in the Tumor Microenvironment in Breast Cancer. Yasmin Dekker, et al. Genes (Basel). 2022 Sep;13(9):1585. PMC9498429, F1
Pathway figure: Crosstalk between Hypoxia and Extracellular Matrix in the Tumor Microenvironment in Breast Cancer
